Complex: Pick1 homodimer complex
Species: Rattus norvegicus
Database: CORUM
Description: The authors conclude that PICK1 dimerizes or multimerizes via the coiled coil region or the C-terminal neighboring sequences.
Functions: protein complex assembly
Purification: pull down
Reference: PMID 11466413

Subunits (1):
- Pick1 (protein interacting with PRKCA 1): PRKCA-binding protein
